Organism: Homo sapiens
Source: UniProt family, family

Members (3):
- AHCY, AHCYL1, AHCYL2

Category: Adenosylhomocysteinase